Organism: Homo sapiens
Modification: cleavage

Substrates and sites (the sources may list a subunit or partner of the modifying enzyme):
1. APOH: Lys336 [SIGNOR; PMID 9596664]
2. F7: Arg212 [SIGNOR; PMID 12524220]
3. GAD2: Arg69 [HPRD; PMID 14576464]

Enzyme: F10
Protein name: Coagulation factor X